Possible Homo sapiens genes, matched automatically to the figure's text: APP, NCSTN, IDE, LPL, APOE, BAD, CASP9, CASP3, FADD, BID, APAF1, SNCA, CASP12, ATF6, TNF, GSK3B, CASP7

Caption: KEGG AD pathway. Differentially expressed genes are colored. AD, Alzheimer’s disease; KEGG, Kyoto Encyclopedia of Genes and Genomes; AICD, amyloid precursor protein intracellular domain; sAPP, soluble amyloid precursor protein; APP, amyloid precursor protein; ROS, reactive oxygen species; ATP, adenosine triphosphate; NAC, non-Aβ component.
Paper: Novel methods for integration and visualization of genomics and genetics data in Alzheimer’s disease. Nathan A. Bihlmeyer, et al. Alzheimers Dement. 2019 Jun;15(6):788-798. PMC6664293, Fig. 2
Pathway figure: KEGG AD pathway
